UDP-β-L-arabinose biosynthesis II (from β-L-arabinose)

Organism: Arabidopsis thaliana
Source: AraCyc PMN 17

Steps:
1. β-L-arabinopyranose + ATP => β-L-arabinose 1-phosphate + ADP + H+ (EC 2.7.1.46; L-ARABINOKINASE-RXN)
   enzyme: arabinose kinase, encoded by ARA1 (AT4G16130); evidence: PMID 10344205. Note: Arabidopsis thaliana plants defective in expression of the ARA1 gene are sensitive to the exogenous application of the monosaccharide L-arabinose (L-Ara). The defect was shown to be the result of the deleterious intracellular accumulation of free L-Ara. This accumulation was the result of a defect in L-arabinose kinase activity, preventing the incorporation of free L-Ara into polysaccharides and glycoproteins via the salvage pathway. A reduced L-Ara kinase activity was detected in mutant ara1 compared to wild-type Arabidopsis. At the time of this review, the enzyme has not been purified to homogeneity.
   enzyme: L-arabinokinase, encoded by AT3G42850
2. H+ + β-L-arabinose 1-phosphate + UTP <=> UDP-β-L-arabinopyranose + pyrophosphate (EC 2.7.7.37; RXN-7401)
   enzyme: UDP-L-arabinose pyrophosphorylase, encoded by AT5G52560; evidence: PMID 16757173, 19509290. Note: USP is a UDP-sugar pyrophosphorylase with a broad substrate specificity [PMID 16757173, 17341835]. Therefore it is likely to participate in several related nucleotide sugar salvage pathways. It may also contribute to the de novo biosynthesis of UDP-GlcA via the UDP-α-D-glucuronate biosynthesis (from myo-inositol) pathway [PMID 16757173]. In one study, it was shown to have a preference for α-D-glucuronate 1-phosphate in the forward direction and UDP-α-D-glucuronate in the reverse direction in vitro. The enzyme also had a strict preference for UTP as a nucleotide donor and required Mn2+ or Mg2+ but did not function with Ca2+ [PMID 16757173]. There is some disagreement about whether the enzyme acts on β-L-arabinose 1-phosphate and α-D-xylose 1-phosphate at physiologically relevant levels [PMID 16757173, 17341835]. There was also no direct characterization of the ability of USP to act on α-D-galacturonate 1-phosphate (GalA-1-P), however, if purified recombinant USP is added to a reaction mixture containing the products of GalAK, including GalA-1-P, then UDP-α-D-galacturonate is formed [PMID 19509290]. Expression analysis indicates that USP transcripts are present in Arabidopsis seedlings, rosettes, and inflorescences and UDP-glucuronate pyrophosphorylase activity can also be detected in these organs and tissues although it cannot be conclusively attributed to USP [PMID 16757173].

Genes (3): ARA1, AT3G42850, USP

Identifier: PWY-82
Pathway class: UDP-sugar Biosynthesis
References: PMID 14426659, 10517829, 15326166

Summary:
Supporting evidence for this pathway in Arabidopsis thaliana col: Enzyme(s) that catalyzes one or more of the key reactions in this pathway were predicted in Arabidopsis thaliana col. Summary from MetaCyc: General Background L-Arabinose, the 4-epimer of D-xylose, is a monosaccharide found primarily in plants. It is mainly present in cell wall polymers such as pectic (rhamnogalacturonan I, rhamnogalacturonan II) and hemicellulosic (xylan, xyloglucan) components, as well as in the glycosyl-moieties of proteins such as arabinogalactan proteins and extensions [PMID 10517829, 10640355]. Although little is known of the incorporation of arabinose into these polymers or the contribution of the arabinosyl-substituents to the functions of the wall polymers, it has been demonstrated that arabinose-containing polymers are derived from UDP-L-arabinose, the activated sugar used by arabinosyltransferases. The formation of UDP-L-arabinose occurs via two routes: a) a salvage pathway leading to the formation of UDP-L-arabinose from free arabinose (this pathway), and b) a de novo synthesis route involving the epimerisation of UDP-D-xylose by a UDP-D-xylose 4-epimerase (UDP-β-L-arabinose biosynthesis I (from UDP-α-D-xylose)). In plants, the primary role of the sugar salvage pathways is presumed to be in the recycling of sugars derived from the turnover of macromolecules such as polysaccharides, galactolipids and proteoglycans, which have sugar components. Key Notes on the Enzymes: Numerous bacterial, fungal, and mammalian sugar kinase genes have been isolated and have led to the identification of three evolutionarily distinct gene families: hexokinase, ribokinase and galactokinase families. In plants, few enzymes of the galactokinase have been described: both galactokinase and arabinokinase activities have been reported in cell-free preparations from seedlings of Vigna radiata [PMID 14426659, 165743]; additionally, the Arabidopsis thaliana ARA1 gene encoding an arabinose kinase (its activity was detected in crude extracts) has been cloned. The formation of UDP-L-arabinose at the end of the salvage pathway is achieved by a UDP-L-arabinose pyrophosphorylase. An enzyme with such activity has been purified from pea sprouts. This enzyme (USP for 'UDP-sugar pyrophosphorylase') was shown to have a broad range of monosaccharide substrates [PMID 15326166]. Important Note: In cell wall the majority of arabinose is in a furanose, not pyranose, configuration.
